Pathway figure: Schematic depiction of reported effects of mammalian caspases in autophagy-related effectors
Paper: Caspase involvement in autophagy. Panagiotis Tsapras, et al. Cell Death Differ. 2017 Aug;24(8):1369-1379. PMC5520455, F2
Automatic matches of the figure's words to Homo sapiens gene names (unchecked): ATG16L1, BCLAF1, ATG5, ATG4D, ATG7, ATG3

Caption: Schematic depiction of reported effects of mammalian caspases in autophagy-related effectors. Central red arrow depicts the activation of caspases during the apoptotic cascade for the extrinsic and intrinsic pathway. Following activation of cell-surface expressed death receptors and DISC formation, pro-caspase 8 is converted to caspase-8 in ways which can also involve the ATG16L1-complex, and targeting of pro-caspase-8 oligomers to the autophagosomal surface by p62. Sequestration of pro-caspase-8 to the autophagosome can lead to caspase-8 activation, or downregulation, due to the extensive retention of the protease by the autophagosome, and its consequent degradation by lysosomal hydrolases upon autolysosome formation (not shown). It remains unclear whether pro-caspase-10 is regulated in a similar manner. Initiator caspase-9 is activated during the intrinsic pathway by cytochrome-c release from damaged mitochondria and the assembly of the apoptosome. The initiator caspases then cleave the pro-forms of their effectors, resulting in the upregulation of the executioner caspases -3, -6, and -7, altogether leading to the apoptotic dismantling cells. The side arrows on each caspase depict its known interactions with ATG targets and other autophagy-related proteins. The resulting outcome on autophagy is shown with an ‘X’ over, or a ‘+’ behind the arrows that indicate the otherwise physiological effect of the autophagic protein on the pathway. Alternatively the arrows may point towards other effectors and functions which directly impact autophagy. As shown above the same protein can be targeted by multiple caspases. (Not shown: Caspase-1 interactions, as it is a member of the inflammatory caspase group and associated mostly with the pyroptotic rather than the apoptotic response)
